Reaction: NADP+ + (3R)-3-Hydroxyacyl-CoA <-> H+ + NADPH + 3-Oxoacyl-CoA (SABIO-RK)
Pathways: Fatty acid elongation
KEGG Reaction: R01779